Tspo2
Organism: Mus musculus
Protein name: Translocator protein 2

Ligands in cell-cell communication lists:
- 5-Aminolevulinic acid: listed by MEBOCOST; metabolite transporter; PMID 31989647